SMAD4 (SMAD family member 4) (part 2 of 2)
Homo sapiens, CollecTRI2

Regulator class: DNA-binding transcription factor
Content: signed links from curated resources and from text mining of abstracts (ExTRI2); counts in brackets are statements of an increase or a decrease

Activated targets, continued:
- TPSD1: NTNU Curated; PMID 16730810
- TWIST1: ExTRI2; PMID 28115363
- VAV1: ExTRI2; PMID 27893715
- VGLL3: ExTRI2; PMID 34679187
- VIM (vimentin): ExTRI2 (5 up, 4 down); PMID 31485652, 30519096, 31684910, 18519681, 29791873, 26817584, 17452626, 37664931 and 3 more
- VIP (vasoactive intestinal peptide): ExTRI2, TFactS; PMID 11259431
- WNT1: ExTRI2; PMID 19544418
- WT1: ExTRI2; PMID 21378152
- ZEB2: ExTRI2; PMID 26818357, 27500098
- ZFP36: TRRUST, TFactS, DoRothEA_A (2 up, 0 down); PMID 12754205

Repressed targets (171):
- ACTA2: ExTRI2; PMID 33774196
- ADAM19: ExTRI2 (1 up, 1 down); PMID 20065949, 18714391
- ADAR (adenosine deaminase RNA specific): ExTRI2; PMID 33172486
- AGR2: ExTRI2, NTNU Curated (1 up, 3 down); PMID 22945649
- AKT1: ExTRI2 (1 up, 1 down); PMID 29976569, 28445968
- ALDH1A1: ExTRI2 (0 up, 2 down); PMID 25769430
- ANGPT2 (angiopoietin 2): ExTRI2 (0 up, 3 down); PMID 30744395
- AURKA: ExTRI2; PMID 25061104
- BBC3: ExTRI2, NTNU Curated (1 up, 3 down); PMID 23243310, 34239363, 30598263, 22130069
- BCAN: ExTRI2; PMID 25446723
- BCL2L2 (BCL2 like 2): ExTRI2; PMID 24384683
- BGLAP: ExTRI2, HTRI, TRRUST, TFactS, DoRothEA_A (3 up, 2 down); PMID 11278818, 35817340, 27394426, 23918166
- BMP2: ExTRI2 (1 up, 2 down); PMID 31974473, 15647271
- BMP4: ExTRI2, GEREDB (1 up, 3 down); PMID 20730570, 24553180, 32600409, 32323744
- BMP6: ExTRI2, GOA (1 up, 2 down); PMID 18539898, 37331163
- BTRC: TRRUST, TFactS, DoRothEA_A (0 up, 2 down); PMID 14988407
- CCL15: ExTRI2, NTNU Curated (0 up, 12 down); PMID 23891973, 30979374, 26341919, 27492974
- CCL20: ExTRI2, CytReg (2 up, 2 down); PMID 25918170, 35863523
- CCL5 (C-C motif chemokine ligand 5): ExTRI2; PMID 19959815
- CCNB1: ExTRI2; PMID 22241220
- CD274: ExTRI2 (3 up, 1 down); PMID 36577366, 35155243
- CD44: ExTRI2 (1 up, 1 down); PMID 36660741, 31489963
- CD46: ExTRI2; PMID 12758167
- CD79A: ExTRI2, NTNU Curated (1 up, 1 down); PMID 11385614, 24223846
- CDC6: ExTRI2; PMID 33774196
- CDH1: ExTRI2, NTNU Curated, Pavlidis2021 (14 up, 22 down); PMID 17452626, 22775504, 24625091, 12203117, 27481097, 27500098, 20797318, 28417919 and 23 more
- CDK1 (cyclin dependent kinase 1): ExTRI2; PMID 22241220
- CDKN2A: ExTRI2 (2 up, 3 down); PMID 37490341, 18949401, 32722415
- CEBPA: ExTRI2; PMID 36045134
- CEBPD: ExTRI2; PMID 36045134
- CITED2: ExTRI2; PMID 16675452
- CLDN1: ExTRI2, TFactS, GEREDB, NTNU Curated (0 up, 6 down); PMID 17308096, 19284991
- CLDN3 (claudin 3): GEREDB; PMID 19597490
- COL2A1: ExTRI2 (1 up, 1 down); PMID 29735531, 34669172
- CRYAB: ExTRI2; PMID 33774196
- CSNK2A2 (casein kinase 2 alpha 2): ExTRI2 (1 up, 3 down); PMID 7750169, 29976569
- CTNNB1: ExTRI2 (7 up, 13 down); PMID 22115830, 18595660, 19284991, 33458917, 22517699, 19544418, 18310088, 27394426 and 8 more
- CTSD: ExTRI2; PMID 20734429
- CTSK: ExTRI2; PMID 25711193
- CTSS: ExTRI2; PMID 26699655
- CXADRP1: ExTRI2; PMID 19597490
- CXCL1 (C-X-C motif chemokine ligand 1): ExTRI2; PMID 30705034
- CYBRD1: GOA
- DACH1: ExTRI2, TRRUST, DoRothEA_A (0 up, 3 down); PMID 14525983
- DCX: ExTRI2; PMID 34116709
- DKK1: ExTRI2; PMID 21490069
- DKK2: ExTRI2; PMID 33997693
- DPYSL2: NTNU Curated; PMID 20926379
- DUSP7: ExTRI2; PMID 37962020
- EGFR: ExTRI2, NTNU Curated (1 up, 4 down); PMID 24625091, 33158848, 19261001, 20473902
- EOMES: ExTRI2 (1 up, 3 down); PMID 35942952, 24127404, 4023891
- EPAS1: ExTRI2; PMID 30659096
- ERBB2: ExTRI2 (0 up, 2 down); PMID 25753424, 20473902
- EREG (epiregulin): ExTRI2; PMID 23053665
- ERN1: ExTRI2; PMID 36918544
- ESR1: ExTRI2, GEREDB (1 up, 8 down); PMID 15886208, 25482028, 20734429, 23053665, 12576474
- ETS1: ExTRI2; PMID 14534532
- FLRT3: ExTRI2 (0 up, 2 down); PMID 35560224
- FOSL1: ExTRI2; PMID 34320363
- FOXM1: ExTRI2; PMID 24859161
- FOXO1: ExTRI2; PMID 34287793
- FPGS: ExTRI2 (0 up, 2 down); PMID 25229333
- FRK: ExTRI2; PMID 31681835
- FST: ExTRI2 (1 up, 1 down); PMID 25942106, 20427661, 34867090
- FYN: ExTRI2; PMID 28393199
- GADD45A: ExTRI2; PMID 26022109
- GCLC: ExTRI2; PMID 18230716
- GDNF: ExTRI2; PMID 29750278
- GFAP: ExTRI2; PMID 34116709
- GJA1: ExTRI2 (2 up, 2 down); PMID 23386650, 24413384, 27986931, 26202915, 30444057
- GPRC5A: ExTRI2; PMID 33753999
- GPX4: ExTRI2 (0 up, 2 down); PMID 38057506
- HNF4G: ExTRI2 (0 up, 3 down); PMID 32737864
- HPGD: ExTRI2 (2 up, 2 down); PMID 36045676, 24837432
- HPSE: ExTRI2 (0 up, 8 down); PMID 27595937, 27685626
- ICAM1: ExTRI2 (0 up, 3 down); PMID 22048127, 36736696, 36910152
- IFNG: ExTRI2, CytReg, NTNU Curated (2 up, 5 down); PMID 16713975, 36045676, 33428109, 35155243
- IGFBP1: ExTRI2; PMID 20885978
- IL17A: ExTRI2; PMID 27880731
- IL1B: ExTRI2 (0 up, 2 down); PMID 22048127, 29150241
- IL6: ExTRI2 (1 up, 3 down); PMID 33428109, 23298711, 26758028
- INHBE (inhibin subunit beta E): ExTRI2; PMID 37296966
- INPP5D: ExTRI2; PMID 20404275
- IRAK3: ExTRI2 (1 up, 1 down); PMID 20404275, 27824038
- ITGAE: ExTRI2; PMID 32612153, 35426367
- JAM3: ExTRI2; PMID 29725250
- KAT2A: ExTRI2 (3 up, 1 down); PMID 35122789
- KLF5: ExTRI2; PMID 31053577
- KLK3: ExTRI2; PMID 12226080
- LUM: ExTRI2; PMID 27126993
- MAPK1: ExTRI2 (1 up, 3 down); PMID 24553180, 27655713, 21472236, 31177911
- MAPK8: ExTRI2 (0 up, 4 down); PMID 27123137, 21472236
- MEF2C: ExTRI2 (1 up, 1 down); PMID 27237783, 17869237
- MIR126: ExTRI2 (0 up, 2 down); PMID 31269463
- MIR139: ExTRI2; PMID 30648255
- MIR150: ExTRI2; PMID 28702135
- MIR206: ExTRI2; PMID 19341710
- MIR23A: ExTRI2; PMID 35740072
- MIR27B: ExTRI2; PMID 21844895
- MIR335: ExTRI2; PMID 28702135
- MIR376C: ExTRI2; PMID 25114173
- MIR431: ExTRI2; PMID 32323744
- MIR494: ExTRI2 (1 up, 1 down); PMID 24859161
- MMP1 (matrix metallopeptidase 1): ExTRI2, NTNU Curated (1 up, 2 down); PMID 11502752, 31215762
- MMP12: ExTRI2 (0 up, 2 down); PMID 26699655
- MMP13: ExTRI2 (3 up, 4 down); PMID 11502752, 28167493, 31082421, 25523394, 12270924
- MMP7: ExTRI2 (0 up, 2 down); PMID 19284991, 26316584, 23583181, 25424420
- MST1R (macrophage stimulating 1 receptor): ExTRI2, NTNU Curated (0 up, 2 down); PMID 18310076
- MUC1: ExTRI2 (0 up, 2 down); PMID 22945649
- MUC4: ExTRI2, TFactS, NTNU Curated (2 up, 1 down); PMID 15184872
- MYC: ExTRI2, TRRUST, SIGNOR, NTNU Curated, DoRothEA_A (12 up, 16 down); PMID 17132729, 11689553, 34114372, 26648552, 33293694, 28791348, 22707243, 27145280 and 9 more
- MYH7: ExTRI2, GOA (0 up, 2 down); PMID 35139769
- NANOS2: ExTRI2; PMID 27606421
- NCAN: ExTRI2; PMID 25446723
- NFIC (nuclear factor I C): ExTRI2 (1 up, 1 down); PMID 19888897
- NLE1: ExTRI2 (0 up, 2 down); PMID 36219392
- NPPA: ExTRI2, GOA (0 up, 2 down); PMID 35139769
- NPPB: ExTRI2, GOA (0 up, 2 down); PMID 35139769
- NR3C1: ExTRI2; PMID 30576242
- OCLN: ExTRI2, GEREDB (0 up, 2 down); PMID 19597490
- PAK1: ExTRI2, NTNU Curated (2 up, 2 down); PMID 22130069, 34799729
- PAK3: ExTRI2 (2 up, 1 down); PMID 34381046
- PAX6: ExTRI2; PMID 25114173
- PGK1: ExTRI2 (0 up, 2 down); PMID 31611300
- PKM: ExTRI2; PMID 31916354
- POMC: ExTRI2; PMID 31394504
- PPARG: ExTRI2, TFactS, NTNU Curated (1 up, 3 down); PMID 16580992, 21926264, 21836474, 12524424, 16959952, 28100650, 27941310, 36045134
- PRDM16: ExTRI2; PMID 36828547
- PROM1: ExTRI2, NTNU Curated; PMID 24625091
- PTEN: ExTRI2, NTNU Curated (2 up, 3 down); PMID 17638924, 18059158, 18769113, 18239055, 27542208, 23704908, 22615735
- PTGS2: ExTRI2 (3 up, 5 down); PMID 28182010, 27624482, 30055669, 15501972, 14760075, 24025354, 22109885
- PTX3: ExTRI2 (0 up, 11 down); PMID 25514099, 28977600, 31185247, 25641196, 32300954, 29462303, 35429060, 37930517
- RAB10 (RAB10, member RAS oncogene family): ExTRI2; PMID 37377893
- RORC (RAR related orphan receptor C): ExTRI2 (1 up, 2 down); PMID 37301920, 31398665, 29072299
- RTN4R: ExTRI2; PMID 31963761
- SCD: ExTRI2; PMID 11677241
- SCNN1A: ExTRI2, NTNU Curated (1 up, 1 down); PMID 18045816
- SELENOP: TFactS, NTNU Curated; PMID 11733012, 11568450
- SFRP1: ExTRI2; PMID 21490069
- SHH: ExTRI2 (1 up, 1 down); PMID 19888897, 16204035
- SKI: ExTRI2; PMID 35426367
- SKIL: ExTRI2, TRRUST, NTNU Curated (1 up, 5 down); PMID 22674574, 16314499
- SLC11A2: ExTRI2, GOA (0 up, 3 down); PMID 30659096
- SLC25A53: ExTRI2; PMID 38182899
- SLC25A6 (solute carrier family 25 member 6): ExTRI2 (0 up, 3 down); PMID 25220407, 21782795
- SLC2A1: ExTRI2; PMID 21245094
- SLC40A1: ExTRI2, GOA (0 up, 3 down); PMID 38052274, 37967601
- SLC7A11: ExTRI2; PMID 32471991
- SLIT2: ExTRI2; PMID 29317497
- SLPI: ExTRI2; PMID 18375249
- SOST: ExTRI2; PMID 27394426
- SPARC: GEREDB; PMID 15188399
- SPP1: ExTRI2, TFactS, NTNU Curated (4 up, 3 down); PMID 11042172, 21294585, 26584547, 27498705
- SREBF1: ExTRI2; PMID 27686408
- STAR: ExTRI2 (0 up, 5 down); PMID 34265413, 26302112, 26001835
- STAT3: ExTRI2; PMID 28791348, 28737766, 18519681
- TBX21 (T-box transcription factor 21): ExTRI2; PMID 16713975
- TCF4: ExTRI2 (0 up, 2 down); PMID 18595660
- TGFB2 (transforming growth factor beta 2): ExTRI2; PMID 25909699
- TNF: ExTRI2; PMID 22048127
- TNFRSF10A: ExTRI2; PMID 27492861
- TP53: ExTRI2 (1 up, 1 down); PMID 32722415, 34239363
- UCP2: ExTRI2, TRRUST (0 up, 2 down); PMID 21935467, 30007886
- VCAM1: ExTRI2; PMID 36736696
- VEGFA: ExTRI2, GEREDB, NTNU Curated (7 up, 23 down); PMID 10944227, 18505344, 20797318, 12622415, 20631490, 23184087, 24625091, 36915676 and 14 more
- VEGFC: ExTRI2 (1 up, 4 down); PMID 28445620, 31739210, 25680269
- WNT7B: ExTRI2; PMID 37539462
- XIAP: ExTRI2, GEREDB (1 up, 1 down); PMID 16603637
- YAP1: ExTRI2; PMID 37261975
- ZBTB16: ExTRI2; PMID 27606421
- ZEB1 (zinc finger E-box binding homeobox 1): ExTRI2 (0 up, 2 down); PMID 27500098, 34163033, 30320371

Targets with no sign in the literature, given a positive sign by the database's default rules (81):
- ACE2 (angiotensin converting enzyme 2): ExTRI2; PMID 34127970, 35231079
- AGTR1 (angiotensin II receptor type 1): GEREDB; PMID 17601799
- AKAP12 (A-kinase anchoring protein 12): ExTRI2; PMID 20862427
- AMBRA1 (autophagy and beclin 1 regulator 1): ExTRI2; PMID 34362797
- APOB (apolipoprotein B): ExTRI2; PMID 12177061
- AXL (AXL receptor tyrosine kinase): ExTRI2; PMID 33207077
- BMI1 (BMI1 proto-oncogene, polycomb ring finger): ExTRI2; PMID 23340292
- CCAT2 (colon cancer associated transcript 2): ExTRI2; PMID 36482069
- CCL2 (C-C motif chemokine ligand 2): NTNU Curated; PMID 22048127
- CCND2 (cyclin D2): ExTRI2; PMID 21292728
- CD8A (CD8 subunit alpha): ExTRI2; PMID 35895826
- CDK2 (cyclin dependent kinase 2): ExTRI2; PMID 21292728
- CDK4 (cyclin dependent kinase 4): ExTRI2; PMID 21292728, 16650383
- CDKN1C (cyclin dependent kinase inhibitor 1C): ExTRI2; PMID 11152674
- CER1 (cerberus 1, DAN family BMP antagonist): ExTRI2; PMID 16596263
- CRIPTO3 (cripto, EGF-CFC family member 3): ExTRI2; PMID 17941089
- CRY1 (cryptochrome circadian regulator 1): ExTRI2; PMID 33083720
- CSN2 (casein beta): GEREDB, NTNU Curated; PMID 18024957
- CXADR (CXADR cell adhesion molecule): ExTRI2; PMID 37087550
- CYP11A1 (cytochrome P450 family 11 subfamily A member 1): ExTRI2; PMID 21292728
- DLG3 (discs large MAGUK scaffold protein 3): ExTRI2; PMID 37192007
- EPX (eosinophil peroxidase): TFactS
- ERF (ETS2 repressor factor): ExTRI2; PMID 9765209
- ESM1 (endothelial cell specific molecule 1): ExTRI2; PMID 31073279
- FBXO32 (F-box protein 32): ExTRI2, TRRUST; PMID 20065949, 29465067, 21540640
- FERMT1 (FERM domain containing kindlin 1): ExTRI2; PMID 21949838
- FGF2 (fibroblast growth factor 2): ExTRI2; PMID 25374926
- FSHR (follicle stimulating hormone receptor): ExTRI2; PMID 31269463
- GATA6 (GATA binding protein 6): ExTRI2; PMID 38002058
- GLI1 (GLI family zinc finger 1): ExTRI2, TRRUST; PMID 24739390, 32628850
- GNRHR (gonadotropin releasing hormone receptor): TFactS
- HNF4A (hepatocyte nuclear factor 4 alpha): TFactS
- HP (haptoglobin): ExTRI2, TRRUST; PMID 11331273
- KLF15 (KLF transcription factor 15): ExTRI2; PMID 26721398
- KRAS (KRas proto-oncogene, GTPase): ExTRI2; PMID 16650383
- LGALS1 (galectin 1): ExTRI2; PMID 16900348
- MAPT (microtubule associated protein tau): ExTRI2; PMID 27878758
- MDM2 (MDM2 proto-oncogene): ExTRI2, GEREDB; PMID 19955655, 23340292
- MED24 (mediator complex subunit 24): ExTRI2; PMID 31248101
- MIR1238 (microRNA 1238): ExTRI2; PMID 26812476
- MIR134 (microRNA 134): ExTRI2; PMID 26812476
- MIR146B (microRNA 146b): ExTRI2; PMID 26812476
- MIR31HG (MIR31 host gene): ExTRI2; PMID 35570408
- MIR425 (microRNA 425): ExTRI2; PMID 29396446
- MMP3 (matrix metallopeptidase 3): ExTRI2; PMID 35339097
- MORC2 (MORC family CW-type zinc finger 2): ExTRI2; PMID 36142569
- MRC1 (mannose receptor C-type 1): ExTRI2; PMID 32296307
- MTA1 (metastasis associated 1): ExTRI2; PMID 17469181
- MYCN (MYCN proto-oncogene, bHLH transcription factor): ExTRI2, NTNU Curated; PMID 17585069
- MYO5B (myosin VB): ExTRI2; PMID 35570408
- NKX2-1 (NK2 homeobox 1): ExTRI2, NTNU Curated; PMID 15264213
- OLFM2 (olfactomedin 2): ExTRI2; PMID 21949838
- OLIG2 (oligodendrocyte transcription factor 2): ExTRI2, NTNU Curated; PMID 18682850
- PAWR (pro-apoptotic WT1 regulator): ExTRI2; PMID 24503536
- PIAS1 (protein inhibitor of activated STAT 1): ExTRI2; PMID 15028714
- POR (cytochrome p450 oxidoreductase): HTRI, TRRUST, NTNU Curated, DoRothEA_A; PMID 21393444
- PRL (prolactin): ExTRI2; PMID 20885978
- RGCC (regulator of cell cycle): ExTRI2, NTNU Curated; PMID 21613609
- SCAI (suppressor of cancer cell invasion): ExTRI2; PMID 35114952, 28867604
- SLC10A4 (solute carrier family 10 member 4): NTNU Curated; PMID 19856310
- SLC4A4 (solute carrier family 4 member 4): ExTRI2; PMID 28568893
- SLC6A1 (solute carrier family 6 member 1): ExTRI2, NTNU Curated; PMID 20237276
- SLC8A3 (solute carrier family 8 member A3): ExTRI2; PMID 32326436
- SLCO1A2 (solute carrier organic anion transporter family member 1A2): ExTRI2; PMID 30262595
- SMARCA2 (SWI/SNF related BAF chromatin remodeling complex subunit ATPase 2): ExTRI2; PMID 33148612
- SNIP1 (Smad nuclear interacting protein 1): ExTRI2; PMID 10887155
- TAGLN2 (transgelin 2): ExTRI2; PMID 20862427
- TBX6 (T-box transcription factor 6): IntAct; PMID 19736317
- TCF7 (transcription factor 7): ExTRI2; PMID 34114372
- TGFBR3 (transforming growth factor beta receptor 3): ExTRI2; PMID 12399463
- TGM2 (transglutaminase 2): ExTRI2; PMID 27262403
- TIMP1 (TIMP metallopeptidase inhibitor 1): ExTRI2, TFactS; PMID 16183640
- TNFAIP6 (TNF alpha induced protein 6): ExTRI2; PMID 21949838
- TNNC1 (troponin C1, slow skeletal and cardiac type): TFactS
- TP63 (tumor protein p63): ExTRI2; PMID 34336839
- TPM1 (tropomyosin 1): NTNU Curated; PMID 19177011
- TSHB (thyroid stimulating hormone subunit beta): NTNU Curated; PMID 15345675
- TWIST2 (twist family bHLH transcription factor 2): ExTRI2; PMID 27500098
- USP3 (ubiquitin specific peptidase 3): ExTRI2; PMID 28655924
- VCAN (versican): ExTRI2; PMID 35403677
- WNT11 (Wnt family member 11): ExTRI2; PMID 21949838
